Organism: Vibrio parahaemolyticus serotype O3:K6 (strain RIMD 2210633)

Member: 8-amino-7-oxononanoate synthase, gene bioF (VP1114), UniProt Q87QN5, EC 2.3.1.47
  6-carboxyhexanoyl-[ACP] + L-alanine + H(+) = (8S)-8-amino-7-oxononanoate + holo-[ACP] + CO2 [RHEA:42288]
  Cofactors: pyridoxal 5'-phosphate
  Evidence for the pathway: by sequence model
Member: Pimeloyl-[acyl-carrier protein] methyl ester esterase, gene bioH (VP0148), UniProt Q87TC2, EC 3.1.1.85
  6-carboxyhexanoyl-[ACP] methyl ester + H2O = 6-carboxyhexanoyl-[ACP] + methanol + H(+) [RHEA:42700]
  Location: Cytoplasm
  Evidence for the pathway: by sequence model

Sub-pathway: biotin from 7,8-diaminononanoate
Step 1 of 2: ATP-dependent dethiobiotin synthetase BioD, gene bioD (VP1116), UniProt Q87QN3, EC 6.3.3.3
  (7R,8S)-7,8-diammoniononanoate + CO2 + ATP = (4R,5S)-dethiobiotin + ADP + phosphate + 3 H(+) [RHEA:15805]
  Cofactors: Mg(2+)
  Location: Cytoplasm
  Evidence for the pathway: by sequence model
Step 2 of 2: Biotin synthase, gene bioB (VP1113), UniProt Q87QN6, EC 2.8.1.6
  (4R,5S)-dethiobiotin + (sulfur carrier)-SH + 2 reduced [2Fe-2S]-[ferredoxin] + 2 S-adenosyl-L-methionine = (sulfur carrier)-H + biotin + 2 5'-deoxyadenosine + 2 L-methionine + 2 oxidized [2Fe-2S]-[ferredoxin] [RHEA:22060]
  Cofactors: [4Fe-4S] cluster, [2Fe-2S] cluster
  Function: Catalyzes the conversion of dethiobiotin (DTB) to biotin by the insertion of a sulfur atom into dethiobiotin via a radical-based mechanism.
  Evidence for the pathway: by sequence model

Pathway: biotin biosynthesis (cofactor biosynthesis) in Vibrio parahaemolyticus serotype O3:K6 (strain RIMD 2210633).
